Fluoroacetaldehyde (cpd11174) in ModelSEED biochemistry

formula C2H3FO, charge 0, mass 62.0; SMILES O=CCF; InChIKey YYDWYJJLVYDJLV-UHFFFAOYSA-N

KEGG C15488; MetaCyc CPD-12708; ChEBI 14272

Formed in:
- (3R,4S)-5-fluoro-5-deoxy-d-ribulose-1-phosphate <=> Glycerone-phosphate + Fluoroacetaldehyde (rxn22095)
Consumed in:
- H2O + NAD + Fluoroacetaldehyde => NADH + 2 H+ + HFA (rxn04951, EC 1.2.1.69)
- L-Threonine + Fluoroacetaldehyde <=> Acetaldehyde + 4-Fluoro-L-threonine (rxn05014, EC 2.2.1.8)
- H2O + NADP + Fluoroacetaldehyde => NADPH + 2 H+ + HFA (rxn36476, EC 1.2.1.5)